PMID:31623059 mouse
GO-CAM causal activity model. Organism: Mus musculus.
Gene products: Gm11772, Ifnar1, Nfkb1, Rigi

Activities:
1. activity of Gm11772 [mutant phenotype: PMID 31623059]
   part of: cellular response to virus [PMID 31623059]

2. activity of Gm11772 [mutant phenotype: PMID 31623059]
   part of: regulation of viral genome replication [PMID 31623059]

3. activity of Gm11772 [direct assay: PMID 31623059]
   part of: cellular response to interferon-beta [PMID 31623059]

4. activity of Ifnar1 [mutant phenotype: PMID 31623059]
   part of: gene expression (input Gm11772) [PMID 31623059]

5. activity of Rigi [mutant phenotype: PMID 31623059]
   part of: gene expression (input Gm11772) [PMID 31623059]

6. activity of Nfkb1 [mutant phenotype: PMID 31623059]
   part of: gene expression (input Gm11772) [PMID 31623059]